OR5T2 (olfactory receptor, family 5, subfamily T, member 2)
Signalling relations curated in SPIKE. Organism: Homo sapiens.

Member of: Olfactory receptors-F5 (family)